H16_A0963 regulon
Ralstonia pickettii 12J, RegPrecise 3

Regulator family: GntR/MocR
Regulator locus tag: Rpic_3611
Regulog: H16_A0963 - Ralstonia
Regulator type: Transcription factor
Size: 1 genes in 1 operons
Method: comparative genomics reconstruction; positions are relative to the first gene's start codon

Regulated operons:
Operon PF02627
  Site: GGTGGCTAC-(15)-ATTGGCGAT-(5)-GGTGCCACT at -92 (score 12.5)
  PF02627 (Rpic_3612): 4-carboxymuconolactone decarboxylase domain/alkylhydroperoxidase AhpD family core domain protein
